# Nadifloxacin (JAN/INN)
KEGG drug D01147
Also called: Acuatim (TN)

Properties:
  Formula: C19H21FN2O4
  Exact mass: 360.1485
  Mol weight: 360.38

Efficacy:
  Antibacterial, Nucleic acid biosynthesis inhibitor

Targets:
  DNA gyrase

Class:
  Antibacterial
  DG01550  Quinolone
  DG01549  Fluoroquinolone

Classification:
  Anatomical Therapeutic Chemical (ATC) classification > D DERMATOLOGICALS > D10 ANTI-ACNE PREPARATIONS > D10A ANTI-ACNE PREPARATIONS FOR TOPICAL USE > D10AF Antiinfectives for treatment of acne > D10AF05 Nadifloxacin
  Therapeutic category of drugs in Japan > 2  Agents affecting individual organs > 26  Epidermides > 263  Suppurative dermatosis agents > 2639  Others
  Drug groups > Antibacterial > DG01550  Quinolone > DG01549  Fluoroquinolone
  Drug classes > Antibacterial > DG01549  Fluoroquinolone
  Antimicrobials > Antibacterials > Nucleic acid synthesis inhibitor > Fluoroquinolone
  Antimicrobials abbreviations > Antibacterials > Nucleic acid synthesis inhibitor > Fluoroquinolone

Comment:
  Fluoroquinolones
  Therapeutic category: 2639
  ATC code: D10AF05
  Product: D01147<JP>

Cross-references:
  CAS: 124858-35-1
  PubChem: 7848210
  ChEBI: 31889
  LigandBox: D01147
  J-GLOBAL: J282.958D
